superpathway of D-myo-inositol (1,4,5)-trisphosphate metabolism

Source: MetaCyc pathway diagram

Processes:
1. Ins(1,4,5)P3 + ATP => H+ + D-myo-inositol (1,3,4,5)-tetrakisphosphate + ADP
   catalysed by: IP3K (needs or is activated by Ca2+); YDR173C; inositol 1,3,4,6-tetrakisphosphate 5-kinase [nuclear lumen]; inositol-trisphosphate 3-kinase C (needs or is activated by Ca2+)
2. H2O + D-myo-inositol (1,3,4,5)-tetrakisphosphate => Ins(1,4,5)P3 + phosphate
   catalysed by: PTEN; multiple inositol polyphosphate phosphatase 1 [endoplasmic reticulum]
3. H2O + Ins(1,4,5)P3 => Ins(1,4)P2 + phosphate
   catalysed by: phosphatidylinositol-4,5-bisphosphate 5-phosphatase, A; 5PTASE; inositol-polyphosphate 5-phosphatase [nucleus] (needs or is activated by Mg2+ [nucleus]); synaptojanin 1; AT1G34120; phosphatidylinositol/ inositol polyphosphate 5-phosphatase (needs or is activated by Mg2+); SKIP; synaptojanin 2; inositol polyphosphate 5-phosphatase OCRL1 [Golgi-associated vesicle]; inositol-polyphosphate 5-phosphatase (needs or is activated by Mg2+)
4. H2O + Ins(1,4)P2 => phosphate + Ins(4)P
   catalysed by: IPPASE
5. Ins(4)P + H2O => myo-inositol + phosphate
   catalysed by: myo-inositol monophosphatase 2; inositol monophosphatase 1 (needs or is activated by Mg2+); inositol monophosphatase 3
6. H2O + D-myo-inositol (1,3,4,5)-tetrakisphosphate => phosphate + D-myo-inositol (1,3,4)-trisphosphate
   catalysed by: SHIP2; SKIP; synaptojanin 2; AT1G34120; HP51CN (inhibited by p-hydroxymercuribenzoate, 2,3-diphospho-D-glycerate); synaptojanin 1; 5PTASE; phosphatidylinositol-4,5-bisphosphate 5-phosphatase, A; inositol polyphosphate 5-phosphatase OCRL1 [Golgi-associated vesicle]; 5PTASE (needs or is activated by Mg2+) (inhibited by 2,3-diphospho-D-glycerate)

Identifier: PWY-6358
